Galactose metabolism in Escherichia coli O6:K15:H31 (strain 536 / UPEC)

Class: Carbohydrate metabolism

Member: Galactokinase, gene galK (ECP_0768), UniProt Q0TJU4, EC 2.7.1.6
  alpha-D-galactose + ATP = alpha-D-galactose 1-phosphate + ADP + H(+) [RHEA:13553]
  Location: Cytoplasm
  Function: Catalyzes the transfer of the gamma-phosphate of ATP to D-galactose to form alpha-D-galactose-1-phosphate (Gal-1-P).
  Evidence for the pathway: by sequence model
